Reaction: 2 2-oxoglutarate (MNXM1368744) + a (3R)-3-[(carboxylmethyl)amino]fatty acid (MNXM1562759) + 2 O2 (MNXM735438) = 3 CO2 (MNXM13) + a (3R)-3-isocyanyl-fatty acid (MNXM1562761) + 2 succinate (MNXM25) + 2 H2O (WATER)
Not balanced or not checked.
Compounds:
- 2-oxoglutarate (MNXM1368744; chebi:16810), C5H4O5, charge -2, SMILES O=C([O-])CCC(=O)C(=O)[O-]
- a (3R)-3-[(carboxylmethyl)amino]fatty acid (MNXM1562759; metacycM:CPD-24907), C5H6NO4*, charge -2, SMILES [*][C@H](CC(=O)[O-])NCC(=O)[O-]
- O2 (MNXM735438; chebi:15379), O2, charge 0, SMILES O=O
- CO2 (MNXM13; chebi:16526), CO2, charge 0, SMILES O=C=O
- a (3R)-3-isocyanyl-fatty acid (MNXM1562761; metacycM:CPD-24909), C4H3NO2*, charge -1, SMILES [*][C@H](CC(=O)[O-])[N+]#[C-]
- succinate (MNXM25; chebi:30031), C4H4O4, charge -2, SMILES O=C([O-])CCC(=O)[O-]
- H2O (WATER; mnx:WATER), H2O, charge 0, SMILES [H]O[H]

The same reaction in each source database:
- MetaCyc: a (3R)-3-[(carboxylmethyl)amino]fatty acid + 2 2-oxoglutarate + 2 dioxygen + H+ => a (3R)-3-isocyanyl-fatty acid + 2 succinate + 3 CO2 + 2 H2O

Names: (R)-3-[(carboxymethyl)amino]fatty acid dioxygenase/decarboxylase
EC numbers: 1.14.11.78 ((R)-3-[(carboxymethyl)amino]fatty acid dioxygenase/decarboxylase)
Source identifiers: MetaCyc RXN-22675
MetaNetX MNXR199468
